Text mining of the figure suggests these Homo sapiens genes: PDK1, AKR1B10, CDH1, KRAS

Caption: Selected signaling pathways regulated by AKR1B10. AKR1B10 promotes IL-1α and IL-6 production in colon cancer cells by activating the NF-KB signaling pathway. Silencing the expression of AKR1B10 can regulate the Kras-E-cadherin pathway and inhibit the proliferation, invasion and metastasis of pancreatic cancer cells, and reduce the phosphorylation level of PI3K and AKT to promote the proliferation, migration and invasion of HCC cells
Paper: AKR1B10 and digestive tumors development: a review. Yao Shen, et al. Front Immunol. 2024;15(NA). PMC11682995, F4
Pathway figure: Selected signaling pathways regulated by AKR1B10
